Possible Homo sapiens genes, matched automatically to the figure's text: TNK2, ABR, SAMD9L

Caption: Figure 4. . Structures of tankyrases inhibitors binding to the nicotinamide pocket of PARP domain. .
Paper: Small-molecule inhibitors of Wnt signaling pathway: towards novel anticancer therapeutics. Shilong Zheng, et al. Future Med Chem. 2015 Dec;7(18):2485-2505. PMC5810846, F4
Pathway figure: Small-molecule inhibitors of Wnt signaling pathway: towards novel anticancer therapeutics
